Pathway figure: Establishment of Mouse Teratocarcinomas Stem Cells Line and Screening Genes Responsible for Malignancy
Paper: Establishment of Mouse Teratocarcinomas Stem Cells Line and Screening Genes Responsible for Malignancy. Tao Liu, et al. PLoS One. 2012;7(8):e43955. PMC3432059, Figure 6
Automatic matches of the figure's words to Homo sapiens gene names (unchecked): NLK, SMAD3, CER1, SKP1, SIAH1, CUL1, APC, STOM, RHOA, ROCK2

Caption: The map of wnt signaling pathway included at least three different Wnt pathways: the canonical pathway, the planar cell polarity (PCP) pathway and the Wnt/Ca2+ pathway. Most of the interested genes enriched in canonical pathway. The highly-expressed genes identified from dataset are represented with red color, and the down-regulated genes are represented with green color. The key genes of wnt signaling pathway such as wnt and beta-catenin were identified and marked in the map.
